Caption: Flavonoid biosynthetic pathway. PAL: phenyl ammonia lyase, F3′H: flavonoid-3′-hydroxylase, F3′5′H: flavonoid-3′,5′-hydroxylase, UFGT: UDP-glucose: flavonoid 3-O-glucosyltransferase, MT: methyl transferase, DFR: dihydroxyflavanol-4-reductase, ANS: anthocyanin synthase, and FLS: flavonol synthase.
Paper: Evaluating the Polyphenol Profile in Three Segregating Grape (Vitis vinifera L.) Populations. Alberto Hernández-Jiménez, et al. J Anal Methods Chem. 2013;2013:572896. PMC3748753, F1
Pathway figure: Flavonoid biosynthetic pathway
